Pathway figure: Expression levels (left scale on the y-axis of each plot) of DEGs involved in the proanthocyanidins biosynthesis pathway
Paper: Seed Dormancy Involves a Transcriptional Program That Supports Early Plastid Functionality during Imbibition. Alberto Gianinetti, et al. Plants (Basel). 2018 Jun;7(2):35. PMC6026906, F4
Automatic matches of the figure's words to Homo sapiens gene names (unchecked): PTPRF, LYST, LMO2

Caption: Expression levels (left scale on the y-axis of each plot) of DEGs involved in the proanthocyanidins biosynthesis pathway. PAL, phenylalanine ammonia lyase; C4H, cinnamic acid 4-hydroxylase (~ trans-cinnamate 4-monooxygenase); CHS, chalcone synthase; F3H, flavanone 3-hydroxylase; F3′H, flavonoid 3′-hydroxylase; DFR, dihydroflavonol-4-reductase; LAR, leucoanthocyanidin reductase; ANS, anthocyanidin synthase (~ leucoanthocyanidin dioxygenase, putative); ANR, anthocyanidin reductase; TT12, transparent testa 12-like protein (putative vacuole flavan-3-ol/proton antiporter involved in the transportation of proanthocyanidin precursors into the vacuole of the seed coat endothelium); TT13, transparent testa 13-like protein (putative tonoplast ATPase proton pump in the tonoplast of seed coat generating the driving force for TT12-mediated transport of PA precursors to the vacuole); LAC19, laccase (putatively responsible of the oxidative polymerization of flavan-3-ols); Rc, bHLH transcription factor (regulating proanthocyanidin production in seeds). In addition, two putative regulatory genes, not included in the list of DEGs because of their low expression levels and relatively high variance, but that could act as determinants in the accumulation of PAs in seed coat endothelium (owing to their similarity to arabidopsis genes having such function), encode for: TT2, transparent testa 2-like protein (a putative R2R3 MYB domain transcription factor); TTG2, transparent testa glabra 2-like protein (a WRKY transcription factor). The final evident outcome of this pathway is the reddish color of the seed coat, due to the oxidation of PAs to phlobaphenes (the image shows maturing red rice seeds at two stages: before and after PAs oxidation). Error bars represent standard errors (n = 3 repeats for each mean).
